MNXR123691: reaction in the MetaNetX namespace

Reaction: N'-Hydroxymethylnorcotinine + a reduced flavin + O2 = an oxidized flavin + norcotinine + H2O
Not balanced or not checked.
Compounds:
- N'-Hydroxymethylnorcotinine (MNXM12319; chebi:173526), C10H12N2O2, charge 0, SMILES O=C1CC[C@@H](C2=CC=CN=C2)N1CO
- a reduced flavin (MNXM728238; chebi:62787), C12H11N4O2*, charge 0, SMILES [*]N1C2=CC(C)=C(C)C=C2NC2=C1NC(=O)NC2=O
- O2 (MNXM735438; chebi:15379), O2, charge 0, SMILES O=O
- an oxidized flavin (MNXM729100; chebi:60531), C12H8N4O2*, charge -1, SMILES [*]N1C2=CC(C)=C(C)C=C2N=C2C(=O)[N-]C(=O)N=C21
- norcotinine (MNXM741162; metacycM:CPD-2749), C9H10N2O, charge 0, SMILES O=C1CC[C@@H](C2=CN=CC=C2)N1
- H2O (WATER; mnx:WATER), H2O, charge 0, SMILES [H]O[H]
EC numbers: 1.14.14

The same reaction in each source database:
- MetaCyc RXN66-170: N'-hydroxymethyl-norcotinine + a [reduced flavoprotein] + dioxygen => norcotinine + an [oxidized flavoprotein] + H2O
